A KEGG ortholog group

This ortholog is leucine-rich repeat-containing protein 59.
KEGG ortholog K28626
Symbol: LRRC59

Genes in model organisms
- Homo sapiens (human): LRRC59
- Drosophila melanogaster (fruit fly): CG3408
- Rattus norvegicus (rat): Lrrc59
